methylene violet
Homo sapiens, Comparative Toxicogenomics Database, MeSH C060547

Methylene violet analog results in decreased activity of protein:
- ACHE, BCHE (PMID 31593690)
